# EMC3
Organism: Homo sapiens
Identifier: Q9P0I2
Protein name: ER membrane protein complex subunit 3

Regulation collected from pathway and interaction resources:
1. AR (Androgen receptor) regulates transcription of EMC3 [HTRIdb; PMID 20610535]
2. Binding partners, no direction known: EMC2 [HINT, IntAct; PMID 22119785, 26496610, 32439656, 32459176, 33236988, 33961781, 35271311, 37196677, 37199759, 38517390]

Intercellular roles and location: intracellular, transmembrane